UDP-alpha-D-glucuronate biosynthesis in Campylobacter jejuni subsp. jejuni serotype O:2 (strain ATCC 700819 / NCTC 11168)

Class: Nucleotide-sugar biosynthesis

Sub-pathway: UDP-alpha-D-glucuronate from UDP-alpha-D-glucose
Step 1 of 1: UDP-glucose 6-dehydrogenase, gene kfiD (Cj1441c), UniProt Q0P8H3, EC 1.1.1.22
  UDP-alpha-D-glucose + 2 NAD(+) + H2O = UDP-alpha-D-glucuronate + 2 NADH + 3 H(+) [RHEA:23596] PMID:33621065
  Function: Catalyzes the formation of UDP-glucuronic acid which is required for capsular polysaccharide synthesis. Does not catalyze the formation of glucuronamide moiety of the capsular polysaccharide.
  Evidence for the pathway: experimental (PMID:33621065)
